# Angiotensin (1-5)
KEGG compound C15852

Properties
Formula: C30H48N8O9
Exact mass: 664.3544
Mol weight: 664.75
Sequence: Asp Arg Val Tyr Ile
Type: Peptide
Organism: Homo sapiens

Pathways
Renin-angiotensin system (map04614)

Classification
Bioactive peptides > Cardiovascular peptides > Angiotensin

Cross-references
PubChem: 47205172
ChEBI: 80129
NIKKAJI: J1.587.557G
